Organism: Caenorhabditis elegans

Receptors in cell-cell communication lists:
daf-2 (Insulin-like receptor): listed by Armingol 2022; Insulin signaling; secreted; ILP to IGFR; literature supported

Ligand: ins-39